MNXR203573: reaction in the MetaNetX namespace

Reaction: NADH (MNXM10) + a N-[omega-(9R,10R)-epoxy-13-oxo-(11E)-octadecenoyloxy]acyl-beta-D-glucosyl-(1<->1)-sphing-4E-enine (MNXM1561468) = a N-[omega-(9R,10R)-epoxy-(13R)-hydroxy-(11E)-octadecenoyloxy]acyl-beta-D-glucosyl-(1<->1)-sphing-4E-enine (MNXM163462) + NAD(+) (MNXM8)
Not balanced or not checked.

The same reaction in each source database:
- Rhea 82447: a N-[omega-(9R,10R)-epoxy-(13R)-hydroxy-(11E)-octadecenoyloxy]acyl-beta-D-glucosyl-(1<->1)-sphing-4E-enine + NAD(+) = a N-[omega-(9R,10R)-epoxy-13-oxo-(11E)-octadecenoyloxy]acyl-beta-D-glucosyl-(1<->1)-sphing-4E-enine + NADH + H(+)
